melanocyte development and pigmentation pathway
Signed pathway graph from BioCarta. Organism: Homo sapiens.

GTP activates or gives rise to (+) HRAS; GDP
HRAS activates or gives rise to (+) RAF1; HRAS; GDP
RAF1 activates or gives rise to (+) MAP2K1
SCF/SCF-R is a complex of KIT, KITLG
SCF/SCF-R activates or gives rise to (+) GDP
MAPK1 activates or gives rise to (+) MITF; RPS6KA1; MAPK1; MAPK3
MAP2K1 activates or gives rise to (+) MAPK3; MAP2K2
MAP2K2 activates or gives rise to (+) MAPK3; MAP2K2; MAP2K1
MAPK3 activates or gives rise to (+) MITF; MAPK3; RPS6KA1; MAPK1
RPS6KA1 activates or gives rise to (+) CREB1
CREB1 activates transcription of (+) MITF
MITF/p300 is a complex of EP300, MITF
MITF/p300 activates transcription of (+) BCL2

Genes (13): BCL2, CREB1, EP300, HRAS, KIT, KITLG, MAP2K1, MAP2K2, MAPK1, MAPK3, MITF, RAF1, RPS6KA1